GPR160 (Homo sapiens): relations recorded in Comparative Toxicogenomics Database
Gene-to-gene relations here were derived automatically, often by joining two papers through a shared chemical. They need not mean that one gene acts on the other.

GPR160 has its expression controlled by NOG [PMID 27188386]; TGFB1 [PMID 30165855].
GPR160 is affected by (-)-epigallocatechin 3-gallate [PMID 22079256]; 17beta-estradiol [PMID 30165855]; 2,3,7,8-tetrachlorodibenzodioxine [PMID 17101203]; 2-palmitoylglycerol [PMID 37199045]; N(alpha)-methyl-L-tryptophan [PMID 31054353]; O-methyleugenol [PMID 32234424]; aflatoxin B1 [PMID 20106945, 22100608]; aldehyde [PMID 25014914]; all-trans-retinoic acid [PMID 23830798, 33167477]; aristolochic acid A [PMID 33212167]; benzo[a]pyrene [PMID 27901495, 32234424]; bisphenol A [PMID 31601247]; butanal [PMID 26079696]; carbamazepine [PMID 25979313]; chromium(6+) [PMID 30690063]; cisplatin [PMID 27392435]; copper(II) sulfate [PMID 19549813]; coumestrol [PMID 19167446]; cyclosporin A [PMID 20106945, 25562108, 27989131]; dicrotophos [PMID 28302478]; dioxygen [PMID 26516004]; dorsomorphin [PMID 27188386]; entinostat [PMID 26272509, 27188386]; fulvestrant [PMID 31601247]; menadione [PMID 20044591].
GPR160 is affected by methyl methanesulfonate [PMID 23649840]; methylmercury chloride [PMID 28001369]; pentanal [PMID 26079696]; potassium chromate [PMID 22079256, 22714537]; propanal [PMID 26079696]; quercetin [PMID 21632981]; silicon dioxide [PMID 25895662]; trichostatin A [PMID 24935251]; valproic acid [PMID 19136453, 21427059, 23179753, 24383497, 24935251, 25979313 and 4 more].